Kat2b (K(lysine) acetyltransferase 2B)
Mus musculus, TRRUST v2

Content: regulatory links found by sentence-based text mining and checked by hand

Targets, direction not stated (5):
- Gata4 (GATA binding protein 4): PMID 25101666
- Irs1 (insulin receptor substrate 1): PMID 21774670
- Mef2c (myocyte enhancer factor 2C): PMID 24750843
- Myod1 (myogenic differentiation 1): PMID 15289617
- Npr1 (natriuretic peptide receptor 1): PMID 24451378
